# Quillaic acid 3-O-alpha-L-rhamnosyl-1,3-(beta-D-galactosyl-1,2)-beta-D-glucuronide-28-O-beta-D-xylosyl-1,4-alpha-L-rhamnosyl-1,2-beta-D-fucoside + UDP-apiose <=> Quillaic acid 3-O-alpha-L-rhamnosyl-1,3-(beta-D-galactosyl-1,2)-beta-D-glucuronide-28-O-beta-D-apiosyl-1,3-beta-D-xylosyl-1,4-alpha-L-rhamnosyl-1,2-beta-D-fucoside + UDP
KEGG reaction R13163

## Equation
Quillaic acid 3-O-alpha-L-rhamnosyl-1,3-(beta-D-galactosyl-1,2)-beta-D-glucuronide-28-O-beta-D-xylosyl-1,4-alpha-L-rhamnosyl-1,2-beta-D-fucoside + UDP-apiose <=> Quillaic acid 3-O-alpha-L-rhamnosyl-1,3-(beta-D-galactosyl-1,2)-beta-D-glucuronide-28-O-beta-D-apiosyl-1,3-beta-D-xylosyl-1,4-alpha-L-rhamnosyl-1,2-beta-D-fucoside + UDP

## Compounds
  UDP (C00015, C9H14N2O12P2)
  UDP-apiose (C01623, C14H22N2O16P2)
  Quillaic acid 3-O-alpha-L-rhamnosyl-1,3-(beta-D-galactosyl-1,2)-beta-D-glucuronide-28-O-beta-D-xylosyl-1,4-alpha-L-rhamnosyl-1,2-beta-D-fucoside (C22661)
  Quillaic acid 3-O-alpha-L-rhamnosyl-1,3-(beta-D-galactosyl-1,2)-beta-D-glucuronide-28-O-beta-D-apiosyl-1,3-beta-D-xylosyl-1,4-alpha-L-rhamnosyl-1,2-beta-D-fucoside (C22665, C70H110O36)

## Substrate-product pairs
  Quillaic acid 3-O-alpha-L-rhamnosyl-1,3-(beta-D-galactosyl-1,2)-beta-D-glucuronide-28-O-beta-D-xylosyl-1,4-alpha-L-rhamnosyl-1,2-beta-D-fucoside / Quillaic acid 3-O-alpha-L-rhamnosyl-1,3-(beta-D-galactosyl-1,2)-beta-D-glucuronide-28-O-beta-D-apiosyl-1,3-beta-D-xylosyl-1,4-alpha-L-rhamnosyl-1,2-beta-D-fucoside (RC00049)

## Pathways
  Biosynthesis of various plant secondary metabolites (map00999)

## Enzymes
  (EC 2.4.2.-)

## Orthologs
  quillaic acid 3-O-Xyl/L-Rha-1,3-(Gal-1,2)-GlcA-28-O-Xyl-1,4-L-Rha-1,2-Fuc beta-1,3-apiosyltransferase (UGT73CY2, K26491)

## Comment
  apiosyltransferase

## References
  Reed J et al. Elucidation of the pathway for biosynthesis of saponin adjuvants from the soapbark tree. Science 379:1252-1264 (2023) PMID:36952412
